tetrahydroxyxanthone biosynthesis (from 3-hydroxybenzoate) (MetaCyc pathway)

5 reactions in ModelSEED biochemistry, ordered through shared intermediates.

1. ATP + CoA + 3-Hydroxybenzoate <=> PPi + AMP + 3-Hydroxybenzoyl-CoA
  3-hydroxybenzoate:CoA ligase (AMP-forming), rxn16432; EC 6.2.1.37; dG'0 -2.9 +/- 0.4 kcal/mol (eQuilibrator)
2. 3 H+ + 3 Malonyl-CoA + 3-Hydroxybenzoyl-CoA => 4 CoA + 3 CO2 + 2,3',4,6-Tetrahydroxybenzophenone
  Malonyl-CoA:3-hydroxybenzoyl-CoA malonyltransferase, rxn03223; EC 2.3.1.151
3. NADPH + O2 + 2,3',4,6-Tetrahydroxybenzophenone => 2 H2O + NADP + 1,3,5-Trihydroxyxanthone
  RXN-7484.c, rxn24300
4. NADPH + O2 + 2 H+ + 1,3,5-Trihydroxyxanthone => H2O + NADP + Demethylbellidifolin
  RXN-7486.c, rxn24302
5. NADPH + O2 + 1,3,5-Trihydroxyxanthone => H2O + NADP + 1,3,5,6-tetrahydroxyxanthone
  RXN-7487.c, rxn24303

Classes: Xanthone Biosynthesis; Secondary Metabolite Biosynthesis

Contained in: superpathway of tetrahydroxyxanthone biosynthesis